Pathway: D-alanine biosynthesis
Organism: Helicobacter pylori (strain J99 / ATCC 700824) (Campylobacter pylori J99)

Class: Amino-acid biosynthesis

Sub-pathway: D-alanine from L-alanine
Step 1 of 1: Alanine racemase, gene alr (jhp_0876), UniProt Q9ZKQ9, EC 5.1.1.1
  L-alanine = D-alanine [RHEA:20249]
  Cofactors: pyridoxal 5'-phosphate
  Evidence for the pathway: by sequence model
